MNXR122238: sn-2 acyl-lipid omega-3 desaturase (ferredoxin)

Reaction: 2 a reduced ferredoxin [iron-sulfur] cluster (MNXM169) + 2 H(+) (MNXM1) + O2 (MNXM735438) + 1-(9Z,12Z-octadecadienoyl)-2-(7Z,10Z,13Z-hexadecatrienoyl)-3-beta-D-galactosyl-sn-glycerol (MNXM7976) = 2 an oxidized ferredoxin [iron-sulfur] cluster (MNXM178) + 1-(9Z,12Z,15Z)-octadecatrienoyl-2-(7Z,10Z,13Z)-hexadecatrienoyl-3-O-(beta-D-galactosyl)-sn-glycerol (MNXM62079) + 2 H2O (WATER)
Mass and charge balanced.
EC numbers: 1.14.19.35 (sn-2 acyl-lipid omega-3 desaturase (ferredoxin))

The same reaction in each source database:
- MetaCyc RXN-8301: 1-18:2-2-16:3-monogalactosyldiacylglycerol + dioxygen + 2 a reduced ferredoxin [iron-sulfur] cluster + 2 H+ => 1-18:3-2-16:3-monogalactosyldiacylglycerol + 2 H2O + 2 an oxidized ferredoxin [iron-sulfur] cluster
